Type: protein
Organism: Homo sapiens

Targets:
1. [this protein] stabilizes TP53 (indirect). PMID 16697957
2. [this protein] down-regulates the activity of AKT (protein family). PMID 16697957
3. [this protein] down-regulates the activity of HDAC1 by binding. PMID 16697957
4. [this protein] is a component of [this protein]/SRF (complex). PMID 10993896
5. [this protein] increases the expression of ACTG2 by transcriptional regulation (indirect). PMID 19797053
6. [this protein] represses the expression of AR by transcriptional regulation. PMID 16697957

Regulator: NKX3-1
Identifier: Q99801
Protein name: Homeobox protein Nkx-3.1